A compound

[Properties]
Formula: C20H16Cl2N2O3
Exact mass: 402.0538
Mol weight: 403.2586

[Classification]
Pesticides > Pesticides > Herbicides > Pyrazole herbicides

This compound is Pyrazoxyfen.
KEGG compound C18556

[Cross-references]
CAS: 71561-11-0
PubChem: 124489230
ChEBI: 81830
